MNXR184499: cholest-4-en-3-one 26-monooxygenase [(25S)-3-oxocholest-4-en-26-oate forming]

Reaction: 5 H(+) + 6 Reduced-ferredoxins + cholesterol + 3 O2 = 6 Oxidized-ferredoxins + (25S)-3beta-hydroxy-5-cholestenoate + 4 H2O
Mass and charge balanced.
Compounds:
- H(+) (MNXM1; mnx:PROTON), H, charge 1, SMILES [H+]
- Reduced-ferredoxins (MNXM681091; seedM:cpd28082), Fe2S2*8, charge 5, SMILES [*][*][Fe+2]1([*][*])S[Fe+3]([*][*])([*][*])S1
- cholesterol (MNXM726122; chebi:16113), C27H46O, charge 0, SMILES CC(C)CCC[C@@H](C)[C@H]1CC[C@H]2[C@@H]3CC=C4C[C@@H](O)CC[C@]4(C)[C@H]3CC[C@]12C
- O2 (MNXM735438; chebi:15379), O2, charge 0, SMILES O=O
- Oxidized-ferredoxins (MNXM588581; seedM:cpd27757), Fe2S2*8, charge 6, SMILES [*][*][Fe+3]1([*][*])S[Fe+3]([*][*])([*][*])S1
- (25S)-3beta-hydroxy-5-cholestenoate (MNXM725962; chebi:71567), C27H43O3, charge -1, SMILES C[C@H](CCC[C@H](C)C(=O)[O-])[C@H]1CC[C@H]2[C@@H]3CC=C4C[C@@H](O)CC[C@]4(C)[C@H]3CC[C@]12C
- H2O (WATER; mnx:WATER), H2O, charge 0, SMILES [H]O[H]
EC numbers: 1.14.15.29 (cholest-4-en-3-one 26-monooxygenase [(25S)-3-oxocholest-4-en-26-oate forming])

The same reaction in each source database:
- ModelSEED rxn42236: 3 O2 + 5 H+ + Cholesterol + 6 Reduced-ferredoxins = 4 H2O + 6 Oxidized-ferredoxins + (25S)-26-carboxycholesterol
